Pathway: L-tryptophan biosynthesis
Organism: Methanococcoides burtonii (strain DSM 6242 / NBRC 107633 / OCM 468 / ACE-M)

Class: Amino-acid biosynthesis

Sub-pathway: L-tryptophan from chorismate
Step 2 of 5: Anthranilate phosphoribosyltransferase, gene trpD (Mbur_2363), UniProt Q12TL1, EC 2.4.2.18
  N-(5-phospho-beta-D-ribosyl)anthranilate + diphosphate = 5-phospho-alpha-D-ribose 1-diphosphate + anthranilate [RHEA:11768]
  Cofactors: Mg(2+)
  Evidence for the pathway: by sequence model
